Integrative Transcriptomics and Proteomics Analysis Provide a Deep Insight Into Bovine Viral Diarrhea Virus-Host Interactions During BVDV Infection
Integrative Transcriptomics and Proteomics Analysis Provide a Deep Insight Into Bovine Viral Diarrhea Virus-Host Interactions During BVDV Infection. Yingying Ma, et al. Front Immunol. 2022;13:862828. PMC8966686, F10

A global overview of the major signaling pathway involved in BVDV-MDBK cell interactions. The red arrow represents up-regulated DEPs, and the green arrow represents down-regulated DEPs.

Automatic matches of the figure's words to Homo sapiens gene names (unchecked): DHCR7, DHCR24, MTOR, TRAF6, FADD, CASP10, MAP3K7, CASP3, CASP7, CASP6, FASN, SCD, MAP2K3, NLRP3, IL6, JUN, MAVS, IRF3, TRAF3, SERP2, IRF7, IFNG, IFNE, IFNK
Automatic matches of the figure's words to Mus musculus gene names (unchecked): Dhcr7, Dhcr24, Mtor, Traf6, Fadd, Map3k7, Casp3, Casp7, Casp6, Fasn, Acc, Map2k3, Nlrp3, Il6, Jun, Mavs, Irf3, Traf3, Serp2, Irf7, Ifng, Ifne, Ifnk
